MYC proto-oncogene, bHLH transcription factor
Class: protein
Family: Basic helix-loop-helix (BHLH) TFs
Genes: human MYC; mouse Myc; rat Myc

Ligands:
1. MP-16 (binding; human; PROTAC degrader; PMID 39447458)